Candidate Homo sapiens genes, from OCR of the figure and alias matching: GCG, CHAT, GCGR, MTOR, GNAS, GNAQ, GIP, PDK1, PYGL, F2, SIK2, PKM, FEA, POR, PEG10

Caption: Annotation diagram of muscle signaling pathway and its related DEGs. (A) HIF-1 signaling pathway. (B) Glucagon signaling pathway. The red box indicates the upregulated genes in the pathways; the green box represents the downregulated genes in the pathway.
Paper: RNA-seq and qRT-PCR analyses reveal the physiological response to acute hypoxia and reoxygenation in Epinephelus coioides . Xingxing Lai, et al. Front Physiol. 2022;13:1049776. PMC9670319, F4
Pathway figure: RNA-seq and qRT-PCR analyses reveal the physiological response to acute hypoxia and reoxygenation in Epinephelus coioides
